Events in order:
1. Molecular initiating event: protein-coupled estrogen receptor 1 (GPER) activation [molecular level]
2. Key event: Activation, PI3K [molecular level]
3. Key event: Activation, AKT [molecular level]
4. Key event: Activation, mTORC1 [molecular level]
5. Key event: Activation, PPARα [molecular level]
6. Key event: Abnormal lipid metabolism [cellular level]
7. Key event: Down Regulation, CPT1A [molecular level]
8. Key event: Up Regulation, SREBF2 [cellular level]
9. Key event: Up Regulation, SCD-1 [molecular level]
10. Adverse outcome: Increase, Steatohepatitis [organ level]

Prototypical stressors: Triphenyl phosphate (CAS 115-86-6)

Name: G protein-coupled estrogen receptor 1 (GPER) signal pathway in the lipid metabolism disrupting effects
Adverse outcome pathway 401, AOP-Wiki. Short name: endocrine disrupting effect

Abstract:
TPP could damage the structures of cell membranes and exert an agonistic effect of GPER as the molecular initiating event. Then, the activated GPER could trigger the PI3K-Akt/NCOR1 and mTOR/S6K2/PPARα transduction pathways as key event 1 (KE1) and affect the process of lipid metabolism and synthesis (CPT1A, CPT2, SREBF2 and SCD) as KE2. As a result, these alterations led to lipid accumulation as adverse effect at cellular-levels. Furthermore, the potential outcomes (such as immunity damage, weight change and steatohepatitis) at high biological levels were expanded.

Background:
Triphenyl phosphate (TPP) was appeared as an important candidate metabolism disruptors. TPP was one of the high production volume flame retardants, which has been used in various commercial mixtures, thus causing the frequent detection and high-dose exposure in both environmental media and biota. Toxicity studies had revealed that TPP could interact with essential regulators of lipids to induce lipid abnormalities and metabolic disorders. TPP could affect peroxisome proliferator-activated receptor γ (PPARγ) and liver X receptors (LXRs) to induce lipid abnormalities . It also could modulate saturation of phospholipids (Hu et al., 2020) and increase the cholesterol or triglyceride concentrations in bloods. Under this circumstance, it is extraordinarily exigent to assess the health risk of TPP.

Regulatory relevance (Increase, Steatohepatitis):
Steatohepatitis represents a clinically recognized and pathologically defined stage of metabolic dysfunction–associated steatotic liver disease (MASLD), characterized by hepatic steatosis accompanied by hepatocellular injury and inflammation. It is a critical transition point between reversible metabolic steatosis and progressive, potentially irreversible liver pathology, including fibrosis, cirrhosis, and hepatocellular carcinoma. As such, an increase in steatohepatitis severity constitutes a biologically meaningful and adverse health outcome.
Human Health Relevance
Steatohepatitis (formerly NASH; now MASH under MASLD nomenclature) is associated with:
-
Increased risk of liver fibrosis progression
-
Elevated liver-related morbidity and mortality
-
Increased risk of hepatocellular carcinoma
-
Higher overall cardiometabolic mortality
Histologically confirmed steatohepatitis is a strong predictor of disease progression compared to simple steatosis. Therefore, regulatory concern is substantially higher once inflammatory and hepatocellular injury components are present.
Scientific Basis for Domain of Applicability
Taxonomic Applicability
The adverse outcome is highly relevant to mammals, particularly humans, due to conserved hepatic architecture, lipid metabolism, inflammatory signaling, and fibrogenic pathways. Rodent models (e.g., high-fat diet, Western diet, glucocorticoid exposure models) reliably reproduce key histopathological features of steatohepatitis, including:
-
Steatosis with hepatocyte ballooning
-
Lobular inflammation
-
Early perisinusoidal fibrosis
This cross-species concordance supports high biological plausibility within Mammalia.
Life Stage Applicability
The adverse outcome is most relevant in adolescent and adult life stages, where metabolic systems are fully developed and chronic exposure conditions can lead to progressive disease. While pediatric MASLD exists, the majority of mechanistic and regulatory evidence derives from adult populations and adult rodent models.
Sex Applicability
Steatohepatitis occurs in both males and females. Sex differences in susceptibility and progression rate have been reported, likely reflecting hormonal influences on lipid metabolism and inflammation. However, the pathological entity and its progression mechanisms are conserved across sexes.
Weight of Evidence for Adversity
The weight of evidence supporting steatohepatitis as an adverse outcome is strong based on:
-
Clinical Evidence
-
Histologically confirmed steatohepatitis predicts fibrosis progression and mortality.
-
Longitudinal human studies demonstrate increased liver-related outcomes compared to simple steatosis.
-
Pathophysiological Evidence
-
Hepatocyte ballooning reflects cellular injury and cytoskeletal disruption.
-
Inflammatory infiltration drives sustained tissue damage and fibrogenesis.
-
Cytokine and TGF-β signaling link inflammation directly to fibrosis progression.
-
Consistency Across Models
-
Reproducible induction in multiple rodent models.
-
Mechanistic concordance between experimental systems and human disease.
-
Irreversibility Consideration
-
While early steatohepatitis may be partially reversible, sustained inflammation significantly increases the probability of irreversible fibrosis.
Regulatory Relevance
An increase in steatohepatitis severity represents:
-
A clear adverse effect at the organ level
-
A progression beyond adaptive metabolic perturbation
-
A disease-defining pathological state recognized in clinical practice
From a regulatory perspective, this adverse outcome is relevant for:
-
Hazard identification
-
Chronic toxicity assessment
-
Endocrine and metabolic disruptor evaluation
-
Integration into adverse outcome pathways supporting chemical prioritization
Because steatohepatitis is a well-defined diagnostic and pathological entity with established clinical consequences, it provides a robust anchor for AOP-based risk assessment frameworks.

Weight of evidence:
GPER活化被鉴定为TPP通过GPER信号通路诱导的脂质代谢异常中的主要MIE。TPP可以通过 影响TM6来诱导随后的信号通路，包括PI3K-Akt / NCOR1和mTOR / S6K2 / PPARα作为KE1（图6）来发挥GPER的激动作用。CPT1A和CPT2）与脂肪酸氧化代谢有关，并上调与脂质和脂肪酸合成（KE2）相关的基因（SREBF2和SCD）的表达。这些KLE最终通过与脂质代谢异常的分子因果关系导致脂质过度积累

Known modulating factors:
Modulating Factor (MF) | Influence or Outcome | KER(s) involved
| |